DNA synthesis
Organism: Homo sapiens
Source: UniProt keyword, keyword

Members (13):
CCN2, CENPF, HROB, LIN9, PHB1, POLB, POLH, POLI, POLK, POLL, REV1, TK1, TK2